Reaction: H2O + 5,10-Methenyltetrahydromethanopterin <-> 5-Formyl-5,6,7,8-tetrahydromethanopterin (SABIO-RK)